A biochemical reaction

Equation
Primary fluorescent chlorophyll catabolite + 2 Oxidized ferredoxin <=> Red chlorophyll catabolite + 2 Reduced ferredoxin + 2 H+

Compounds
H+ (C00080, H)
Reduced ferredoxin (C00138)
Oxidized ferredoxin (C00139)
Red chlorophyll catabolite (C18022, C35H38N4O7)
Primary fluorescent chlorophyll catabolite (C18098, C35H40N4O7)

Substrate-product pairs
Red chlorophyll catabolite / Primary fluorescent chlorophyll catabolite (RC01474)

Pathways
Porphyrin metabolism (map00860)
Biosynthesis of secondary metabolites (map01110)

This reaction is primary fluorescent chlorophyll catabolite:ferredoxin oxidoreductase.
KEGG reaction R09032

Enzymes
red chlorophyll catabolite reductase (EC 1.3.7.12)

Orthologs
red chlorophyll catabolite reductase (RCCR, ACD2, K13545): Arabidopsis ACD2

Cross-references
RHEA: 24755
